EC 4.2.3.129: (+)-sativene synthase (BRENDA)
Reaction: (2E,6E)-farnesyl diphosphate = (+)-sativene + diphosphate
Class: Lyases > Carbon-oxygen lyases > Acting on phosphates
Synonyms: Cop4, sesquiterpene synthase

Protein:
- gene cop4; Arabidopsis thaliana [Hou 1993]
- COP4 (A8NU13); Coprinopsis cinerea, Coprinopsis cinerea ATCC MYA-4618 [Agger 2009, Lopez-Gallego 2010a, Lopez-Gallego 2010b]

Natural substrates and products:
- Cop4 cultures produce several sesquiterpene compounds, e.g. beta-cubebene, sativene, beta-copaene, and cubebol; Coprinopsis cinerea [Agger 2009]
- (2E,6E)-farnesyl diphosphate -> (+)-sativene + diphosphate; Coprinopsis cinerea, Arabidopsis thaliana [Lopez-Gallego 2010a, Lopez-Gallego 2010b, Hou 1993]
- (2E,6E)-farnesyl diphosphate -> (+)-sativene + diphosphate (Cop4 synthesizes delta-cadinene as its major product, cf. EC 4.2.3.13); Coprinopsis cinerea [Agger 2009]

Substrates and products:
- (2E,6E)-farnesyl diphosphate -> (+)-sativene + diphosphate; Coprinopsis cinerea [Agger 2009]
- (2E,6E)-farnesyl diphosphate -> (+)-sativene + diphosphate (conversion of (E,E)-farnesyl diphosphate proceeds via an (E,E)-germacradienyl carbocation in the case of Cop4); Coprinopsis cinerea [Lopez-Gallego 2010b]
- (2Z,6E)-farnesyl diphosphate -> (+)-sativene + diphosphate (conversion of (E,E)-farnesyl diphosphate proceeds via a (6S)-beta-bisabolene carbocation in the case of Cop4); Coprinopsis cinerea [Lopez-Gallego 2010b]

Metals and ions:
- Mg2+ (required); Coprinopsis cinerea [Agger 2009]
- Mg2+ (required, substitution of Mg2+ with Mn2+ as the divalent metal ion shifts the product profile of Cop4 to germacrene D, disfavoring subsequent ring closures that produce the cadinyl cation and its tricyclic descendents. Two consensus sequences - an aspartate rich DDXXD/E and a NSE/DTE motif - located at the entrance of the active site coordinate a trinuclear Mg2+ cluster that ligands the diphosphate moiety of the isoprenoid substrate, positions the isoprenyl chain in the binding pocket and triggers closure of the active site along with diphosphate cleavage to generate an initial transoid, allylic carbocation); Coprinopsis cinerea [Lopez-Gallego 2010b]
- Mn2+ (substitution of Mg2+ with Mn2+ as the divalent metal ion shifts the product profile of Cop4 to germacrene D, disfavoring subsequent ring closures that produce the cadinyl cation and its tricyclic descendents); Coprinopsis cinerea [Lopez-Gallego 2010b]
- NaCl (does not affect the product specificity of Cop4 significantly at 1 M); Coprinopsis cinerea [Lopez-Gallego 2010b]

Activators (+):
- increasing the reaction temperature to 37°C decreases the fidelity of Cop4. At this temperature Cop4 generates a relative larger fraction of products beta-cubebene, sativene, delta-cadinene and beta-copaene, that are derived from a cadinyl cation intermediate; Coprinopsis cinerea [Lopez-Gallego 2010b]

KM:
- kinetic analysis, overview; Coprinopsis cinerea [Lopez-Gallego 2010b]
- 0.011 mM for (2E,6E)-farnesyl diphosphate (wild-type enzyme, and mutants H235P and N239L, pH 8.0, 30°); Coprinopsis cinerea [Lopez-Gallego 2010a]
- 0.048 mM for (2E,6E)-farnesyl diphosphate (Cop6 loop graft mutant Cop6L4, pH 8.0, 30°); Coprinopsis cinerea [Lopez-Gallego 2010a]
- 0.0707 mM for (2E,6E)-farnesyl diphosphate (mutant K233I, pH 8.0, 30°); Coprinopsis cinerea [Lopez-Gallego 2010a]

Function:
- directed mutations of the H-alpha1 loop have a marked effect on the product profile Cop4, loop mutations in Cop4 also implicate specific residues responsible for the pH sensitivity of the enzyme. In vivo analysis of sesquiterpene product profiles of H-alpha1 loop mutants, overview. Mutation of K233, presumed to interact with the second Asp92 in the DDXXD motif of Cop4, does not significantly change the overall product promiscuity of Cop4, though beta-cubebene, with 27% of total sesquiterpene products, does become the major product; Coprinopsis cinerea [Lopez-Gallego 2010a]
- structural modeling, structure-function relationship, overview. Changing the pH of the reaction drastically alters the fidelity of Cop4 and makes it a highly selective enzyme; Coprinopsis cinerea [Lopez-Gallego 2010b]
- evolution (the enzyme belongs to the sesquiterpene synthases); Coprinopsis cinerea [Lopez-Gallego 2010a]
- malfunction (identification of constitutive photomorphogenic mutants, cop2, cop3, and cop4,in which dark-grown seedlings have open and enlarged cotyledons resembling those of light-grown wild-type seedlings. Mutations in each of the three loci alleviate the normal inhibition of cell-type differentiation, cell enlargement, and lateral cell division observed in cotyledons of dark-grown wild-type seedlings, but do not affect plastid differentiation. Cop4 mutation also leads to high-leve1 dark expression of nuclear, but not plastid-encoded, light-inducible genes); Arabidopsis thaliana [Hou 1993]
- metabolism (epistatic relationships of these three mutations to previously characterized phytochrome-deficient mutations suggest that COP2, COP3, and COP4 may act downstream of phytochrome in the light regulatory pathway); Arabidopsis thaliana [Hou 1993]
- physiological function (the COP4 locus may be involved in both light-signaling and gravity-sensing processes. COP4 modulates cabl promoter activity through a pathway distinct from that of COPl and COP9, nuclear cabl gene encodes a chlorophyll alb binding protein of the photosynthetic light-harvesting complex. Modulation of cabl promoter activity by light and by the cop4 mutation); Arabidopsis thaliana [Hou 1993]
- physiological function (the enzyme belongs to the sesquiterpene synthases that are responsible for the cyclization of farnesyl diphosphate into a myriad of structurally diverse compounds with various biological activities); Coprinopsis cinerea [Lopez-Gallego 2010a]

Source tissue:
- seedling; Arabidopsis thaliana [Hou 1993]

Variants:
- directed mutations of the H-alpha1 loop have a marked effect on the product profile Cop4, loop mutations in Cop4 also implicate specific residues responsible for the pH sensitivity of the enzyme. H-alpha1 loop swap between Cop4 and Cop6 shifts Cop4 to a germacrene D synthase; Coprinopsis cinerea [Lopez-Gallego 2010a]
- generation of a cop4 defective mutant and a cop4/cop1 double mutant; Arabidopsis thaliana [Hou 1993]
- H235P (site-directed mutagenesis, no production of sativene, the mutation converts Cop4 into a much more selective enzyme that produces (-)-germacrene D as the major cyclization product with 50% of total sesquiterpenes products. The mutant makes beta-ylangene, which is a diastereomer of beta-copaene and not synthesized by wild-type Cop4); Coprinopsis cinerea [Lopez-Gallego 2010a]
- K233I (site-directed mutagenesis, mutation of K233, interacting with the second Asp92 in the DDXXD motif of Cop4, does not significantly change the overall product promiscuity of Cop4, though beta-cubebene 4 does become the major product and püroduction of sativene is reduced by 50% compared to the wild-type enzyme); Coprinopsis cinerea [Lopez-Gallego 2010a]
- N238L (site-directed mutagenesis, the mutant shows a altered product profile compared to the wild-type enzyme with only slight reduction in beta-cubebene synthesis, sativene levels are similar to the wild-type. The mutant does no longer show production of cubebol and has reduced (-)-germacrene D synthesis activity compared to the wild-type enzyme, synthesis of beta-cubebene, beta-copaene, delta-cadinene, and alpha-cubebene); Coprinopsis cinerea [Lopez-Gallego 2010a]
- N239L (site-directed mutagenesis, no production of sativene, the mutation converts Cop4 into a much more selective enzyme that produces (-)-germacrene D as the major cyclization product with 50% of total sesquiterpenes products. The mutant makes beta-ylangene, which is a diastereomer of beta-copaene and not synthesized by wild-type Cop4); Coprinopsis cinerea [Lopez-Gallego 2010a]
- T236L (site-directed mutagenesis, the mutant shows a altered product profile compared to the wild-type enzyme with an increase in sativene synthesis. The mutant does no longer show production of cubebol and (-)-germacrene D compared to the wild-type enzyme); Coprinopsis cinerea [Lopez-Gallego 2010a]

Subunits:
- structural modeling, structure-function relationship, overview. Cop4 has a large binding pocket in the open conformation; Coprinopsis cinerea [Lopez-Gallego 2010b]
- structure comparison, homology structural modeling of Cop enzymes, overview. Cop4 has a large active site cavity that undergoes substantial conformational change in the model upon ligand binding; Coprinopsis cinerea [Lopez-Gallego 2010a]

pH optimum:
- 8 (about); Coprinopsis cinerea [Lopez-Gallego 2010a]

pH range:
- changing the pH of the reaction drastically alters the fidelity of Cop4 and makes it a highly selective enzyme. Increasing the reaction temperature to 37°C decreases the fidelity of Cop4. At this temperature Cop4 generates a relative larger fraction of products beta-cubebene, sativene, delta-cadinene and beta-copaene, that are derived from a cadinyl cation intermediate. The histidine side chain in the Cop4 loop, in particular, has a strong impact on the net charge of the loop at different pH values; Coprinopsis cinerea [Lopez-Gallego 2010b]

Temperature optimum:
- 25-30 °C (assay at); Coprinopsis cinerea [Lopez-Gallego 2010a]

Cloning:
- expression of wild-type and mutant enzymes in Escherichia coli strain JM109; Coprinopsis cinerea [Lopez-Gallego 2010a]
- gene cop4; Arabidopsis thaliana [Hou 1993]
- gene cop4, DNA and amino acid sequence determination and analysis, phylogenetic analysis, recombinant expression in Escherichia coli strain JM109; Coprinopsis cinerea [Agger 2009]

Names used:
- Cop4; Coprinopsis cinerea, Arabidopsis thaliana [Agger 2009, Lopez-Gallego 2010a, Lopez-Gallego 2010b, Hou 1993]
- sesquiterpene synthase; Coprinopsis cinerea [Lopez-Gallego 2010b]

References:
[Agger 2009] Agger, S.; Lopez-Gallego, F.; Schmidt-Dannert, C. Diversity of sesquiterpene synthases in the basidiomycete Coprinus cinereus (2009), Mol. Microbiol., 72, 1181-1195.
[Lopez-Gallego 2010a] Lopez-Gallego, F.; Wawrzyn, G.; Schmidt-Dannert, C. Selectivity of fungal sesquiterpene synthases: Role of the active sites H-1alpha loop in catalysis (2010), Appl. Environ. Microbiol., 76, 7723-7733.
[Lopez-Gallego 2010b] Lopez-Gallego, F.; Agger, S.A.; Abate-Pella, D.; Distefano, M.D.; Schmidt-Dannert, C. Sesquiterpene synthases Cop4 and Cop6 from Coprinus cinereus: catalytic promiscuity and cyclization of farnesyl pyrophosphate geometric isomers (2010), ChemBioChem, 11, 1093-1106.
[Hou 1993] Hou, Y.; Von Arnim, A.G.; Deng, X.W. A new class of Arabidopsis constitutive photomorphogenic genes involved in regulating cotyledon development (1993), Plant Cell, 5, 329-339.